Organism: Homo sapiens
Category: Metabolite Pathway / Metabolic

Compounds and other labels in the diagram:
Amino acids; Protein

Pathway: Quercus garryana pollen Drug Metabolism (SMP0128726)